MNXR109528: acrylamide hydro-lyase

Reaction: acrylamide = acrylonitrile + H2O
Mass and charge balanced.
Compounds:
- acrylamide (MNXM3208; chebi:28619), C3H5NO, charge 0, SMILES C=CC(N)=O
- acrylonitrile (MNXM4430; chebi:28217), C3H3N, charge 0, SMILES C=CC#N
- H2O (WATER; mnx:WATER), H2O, charge 0, SMILES [H]O[H]
EC numbers: 4.2.1.84 (nitrile hydratase)

The same reaction in each source database:
- KEGG R05379 (acrylamide hydro-lyase): Acrylamide <=> Acrylonitrile + H2O
- MetaCyc R310-RXN: acrylamide <= acrylonitrile + H2O
- ModelSEED rxn03680 (acrylamide hydro-lyase; Nitrile hydratase; R05379; acrylonitrile hydratase): Acrylamide = H2O + Vinyl cyanide
- ModelSEED rxn30759 (R310-RXN; Nitrile hydratase; acrylamide hydro-lyase; acrylonitrile hydratase; reac_606): H2O + Vinyl cyanide = Acrylamide
- ModelSEED rxn31933 (Nitrile hydratase; acrylamide hydro-lyase; acrylonitrile hydratase; rxn1035_m): H2O + Vinyl cyanide = Acrylamide
